# Troglitazone (JAN/USAN/INN)
KEGG drug D00395
Also called: Rezulin (TN)

[Properties]
* Formula: C24H27NO5S
* Exact mass: 441.1610
* Mol weight: 441.54

[Efficacy]
* Antidiabetic, Peroxisome proliferator-activated receptor (PPAR) gamma agonist

[Targets]
* NR1C3 (PPARG)

[Pathways of the targets]
* PPAR signaling pathway (hsa03320)
* AMPK signaling pathway (hsa04152)

[Interactions]
* CYP induction: CYP3A

[Class]
* Antidiabetic agent
* DG01685  Insulin sensitizer
* DG01795  PPAR gamma agonist
* DG01683  Thiazolidinedione type PPAR agonist
* DG02044  Hypoglycemic agent
* DG01683  Thiazolidinedione type PPAR agonist
* Metabolizing enzyme inducer
* DG02853  CYP3A/CYP3A4 inducer

[Classification]
* Anatomical Therapeutic Chemical (ATC) classification > A ALIMENTARY TRACT AND METABOLISM > A10 DRUGS USED IN DIABETES > A10B BLOOD GLUCOSE LOWERING DRUGS, EXCL. INSULINS > A10BG Thiazolidinediones > A10BG01 Troglitazone
* Drug groups > Antidiabetic agent > DG01685  Insulin sensitizer > DG01795  PPAR gamma agonist > DG01683  Thiazolidinedione type PPAR agonist
* Drug groups > Antidiabetic agent > DG02044  Hypoglycemic agent > DG01683  Thiazolidinedione type PPAR agonist
* Drug groups > Metabolizing enzyme inducer > DG02853  CYP3A/CYP3A4 inducer
* Target-based classification of drugs > Nuclear receptors > Thyroid hormone like receptors > Peroxisome proliferator-activated receptor (PPAR) > NR1C3 (PPARG)
* Drug metabolizing enzymes and transporters [br08309.html] > Drug metabolizing enzymes

[Comment]
* hepatotoxicity
* Thiazolidinedione derivative
* ATC code: A10BG01

[Cross-references]
* CAS: 97322-87-7
* PubChem: 7847461
* ChEBI: 9753
* LigandBox: D00395
* NIKKAJI: J550.754E
